MNXR181733: aldehyde dehydrogenase [NAD(P)+]

Reaction: (11Z)-eicosenoate (MNXM1107952) + NADPH (MNXM738702) = abieta-7,13-dien-18-al (MNXM490943) + NADP(+) (MNXM5) + H2O (WATER)
Not balanced or not checked.
Compounds:
- (11Z)-eicosenoate (MNXM1107952; chebi:32426), C20H37O2, charge -1, SMILES CCCCCCCC/C=C\CCCCCCCCCC(=O)[O-]
- NADPH (MNXM738702; chebi:57783), C21H26N7O17P3, charge -4, SMILES NC(=O)C1=CN([C@@H]2O[C@H](COP(=O)([O-])OP(=O)([O-])OC[C@H]3O[C@@H](N4C=NC5=C4N=CN=C5N)[C@H](OP(=O)([O-])[O-])[C@@H]3O)[C@@H](O)[C@H]2O)C=CC1
- abieta-7,13-dien-18-al (MNXM490943; chebi:29509), C20H30O, charge 0, SMILES CC(C)C1=CC2=CC[C@@H]3[C@](C)(CCC[C@@]3(C)C=O)[C@H]2CC1
- NADP(+) (MNXM5; chebi:58349), C21H25N7O17P3, charge -3, SMILES NC(=O)C1=CC=C[N+]([C@@H]2O[C@H](COP(=O)([O-])OP(=O)([O-])OC[C@H]3O[C@@H](N4C=NC5=C4N=CN=C5N)[C@H](OP(=O)([O-])[O-])[C@@H]3O)[C@@H](O)[C@H]2O)=C1
- H2O (WATER; mnx:WATER), H2O, charge 0, SMILES [H]O[H]
EC numbers: 1.2.1.5 (aldehyde dehydrogenase [NAD(P)(+)])

The same reaction in each source database:
- ModelSEED rxn36416 (aldehyde dehydrogenase [NAD(P)+]; ALDEHYDE-DEHYDROGENASE-NADORNOP+-RXN.c.metaexp.CPD-12189_CPD-8693_NADP_NADPH; ALDH; aldehyde:NAD(P)+ oxidoreductase): H2O + NADP + 6 H+ + Abietal = NADPH + Icosenoic acid
